TUBB4A (tubulin, beta 4)
Signalling relations curated in SPIKE. Organism: Homo sapiens.

Member of: Tubulin beta (family); tubulin, beta (family)
Interacts with: MAP3K1 (IP) [PMID 14743216]; DDX39B (Y2H) [PMID 17145710]; ROBO1 (Y2H) [PMID 17145710]; RIPK3 (IP) [PMID 14743216]; NFKB2 (IP) [PMID 14743216]; EEF1G (Y2H) [PMID 17145710]; MAP3K14 (IP) [PMID 14743216]; RELB (IP) [PMID 14743216]; LAPTM4A (Y2H) [PMID 17145710]; MRPL28 (Y2H) [PMID 17145710]; RIPK2 (IP) [PMID 14743216]; TRAF2 (IP) [PMID 14743216]; IKBKE (IP) [PMID 14743216]; HEXD (Y2H) [PMID 17145710]; RIPK1 (IP) [PMID 14743216]; TJP1 (Y2H) [PMID 16944923, 17145710]; TAB1 (IP) [PMID 14743216]; TBK1 (IP) [PMID 14743216]; MAP3K3 [PMID 14743216]; KHDRBS1 (Y2H) [PMID 17145710]; TRAF1 (IP) [PMID 14743216]; PHIP (Y2H) [PMID 17145710]; NFKB1 (IP) [PMID 14743216]; IKBKB (IP) [PMID 14743216]; CAMSAP3 (Y2H) [PMID 17145710]
Interacts with: TF (Y2H) [PMID 17145710]; TRAF6 (IP) [PMID 14743216]; SPTSSA (Y2H) [PMID 17145710]; TRADD (IP) [PMID 14743216]; ARHGEF7 (Y2H) [PMID 17145710]; RELA (IP) [PMID 14743216]; GABARAP (Y2H) [PMID 17145710]; TNFRSF1A (IP) [PMID 14743216]; MAP3K7 (IP) [PMID 14743216]; IKBKG (IP) [PMID 14743216]; TAB2 (IP) [PMID 14743216]; LIG1 (Y2H) [PMID 17145710]; INSM1 (Y2H) [PMID 17145710]; TNFRSF1B (IP) [PMID 14743216]; CHUK (IP) [PMID 14743216]